Pathway figure: Mechanical strain induced phospho-proteomic signaling in uterine smooth muscle cells
Paper: Mechanical strain induced phospho-proteomic signaling in uterine smooth muscle cells. Christian Copley Salem, et al. J Biomech. ;73:99-107. PMC5932261, Fig. 7
Candidate Homo sapiens genes, from OCR of the figure and alias matching: ILK, RHOA, PAK2

Caption: Experimentally determined phosphorylated proteins at 5 min (green with orange P) with pathway proteins (blue) that were not experimentally observed to be phosphorylated after 5 min of mechanical strain. Associations based on literature searches and phospho-site annotation (HSPB1 represented here as HSP27).
